Possible Homo sapiens genes, matched automatically to the figure's text: EDN1, VWF, SAMD9L, CD81, LAMP2

Caption: Simplified schematic diagrams of the proposed storage and release mechanisms of ET-1. ET-1 could be stored in Weibel–Palade bodies (WPB) and released via a regulated pathway or released via a constitutive pathway. ET-1 may also be recycled through the endocytic pathway. Through multivesicular bodies (MVB), there is also the possibility of storage and release of preproET-1 mRNA in exosomes. Several markers (e.g., Rab5) in this pathway have been highlighted as suggestions for future colocalisation studies.
Paper: Endothelin-1 in Health and Disease. Katherine M. R. M. Banecki, et al. Int J Mol Sci. 2023 Jul;24(14):11295. PMC10379484, F2
Pathway figure: Endothelin-1 in Health and Disease
